A drug

[Properties]
  Formula: C25H25F3N4O4
  Exact mass: 502.1828
  Mol weight: 502.48

[Efficacy]
  Antineoplastic, Tyrosine kinase inhibitor

[Targets]
  BRAF
  RAF1

[Pathways of the targets]
  MAPK signaling pathway (hsa04010)
  Rap1 signaling pathway (hsa04015)
  Pathways in cancer (hsa05200)

[Class]
  Antineoplastic
  DG01918  Tyrosine kinase inhibitor

This drug is Naporafenib (USAN/INN).
KEGG drug D12831

[Classification]
  Drug groups > Antineoplastic > DG01918  Tyrosine kinase inhibitor
  Target-based classification of drugs > Protein kinases > Serine/threonine kinases > TKL group > BRAF
  Target-based classification of drugs > Protein kinases > Serine/threonine kinases > TKL group > RAF1

[Comment]
  Treatment of cancer

[Cross-references]
  CAS: 1800398-38-2
  PubChem: 497621244
  PDB-CCD: K81[PDBj]
